Cyclosporine
Pan troglodytes, Comparative Toxicogenomics Database, MeSH D016572

Interactions in context:
- Cyclosporine promotes the reaction [CYP3A4 protein results in increased oxidation of 7-benzyloxy-4-trifluoromethylcoumarin] (PMID 19299527)
